ZDB-PUB-190822-13 lymphangiogenesis
Organism: Danio rerio
Type: Gene Ontology causal activity model

Activities:
1. activity of kdrl [PMID 31433980]
   occurs in: facial lymphatic network [PMID 31433980]
   is causally upstream of or within lymphangiogenesis [PMID 31433980]

2. activity of flt4 [PMID 31433980]
   occurs in: intersegmental lymph vessel [PMID 31433980]
   is causally upstream of or within lymphangiogenesis [PMID 31433980]

3. activity of kdrl [PMID 31433980]
   occurs in: lymphatic system [PMID 31433980]
   is causally upstream of or within lymphangiogenesis [PMID 31433980]

4. activity of flt4 [PMID 31433980]
   occurs in: lymphatic system [PMID 31433980]
   is causally upstream of or within lymphangiogenesis [PMID 31433980]

5. activity of flt4 [PMID 31433980]
   occurs in: thoracic duct [PMID 31433980]
   is causally upstream of or within lymphangiogenesis [PMID 31433980]

Gene products: flt4, kdrl